RHEA:62544: ouabagenin + 2 Fe(II)-[cytochrome c] + 3 H(+) = dihydroouabagenin + 2 Fe(III)-[cytochrome c]

Left side:
- ouabagenin [ouabagenin(1−)]: CHEBI:145799; formula C23H33O8, charge -1; SMILES C[C@]12C[C@@H](O)[C@H]3[C@@H](CC[C@]4(O)C[C@@H](O)C[C@@H](O)[C@]34CO)[C@@]1(O)CC[C@@H]2c1cc(=O)o[cH-]1
- 2 x Fe(II)-[cytochrome c]: GENERIC:10350; reactive part Fe(2+) (CHEBI:29033)
- 3 x H(+) [hydron]: CHEBI:15378; formula H, charge 1; SMILES [H+]
Right side:
- dihydroouabagenin: CHEBI:145789; formula C23H36O8, charge 0; SMILES C[C@]12C[C@@H](O)[C@H]3[C@@H](CC[C@]4(O)C[C@@H](O)C[C@@H](O)[C@]34CO)[C@@]1(O)CC[C@@H]2C1COC(=O)C1
- 2 x Fe(III)-[cytochrome c]: GENERIC:14399; reactive part Fe(3+) (CHEBI:29034)
Reaction SMILES (left to right): [H][C@@]12CC[C@]3(O)C[C@@H](O)C[C@@H](O)[C@]3(CO)[C@@]1([H])[C@H](O)C[C@]1(C)[C@@H](C3=CC(=O)O[CH-]3)CC[C@]21O.[Fe+2].[Fe+2].[H+].[H+].[H+]>>[H][C@@]12CC[C@]3(O)C[C@@H](O)C[C@@H](O)[C@]3(CO)[C@@]1([H])[C@H](O)C[C@]1(C)[C@@H](C3COC(=O)C3)CC[C@]21O.[Fe+3].[Fe+3]
Status: approved, chemically balanced.

Enzymes curated in Swiss-Prot (1 proteins, 1 organisms):
- Eggerthella lenta (strain ATCC 25559 / DSM 2243 / CCUG 17323 / JCM 9979 / KCTC 3265 / NCTC 11813 / VPI 0255 / 1899 B) (Eubacterium lentum): cgr2, Digoxin reductase (C8WLM1; physiological direction left-to-right; experimental; PMID:29761785)

Literature: PMID:29761785
